Reaction: H+ + NADPH + Methyl acetoacetate <-> NADP+ + Methyl 3-hydroxybutanoate (SABIO-RK)

Lactobacillus brevis: alcohol dehydrogenase (NADP+) (EC 1.1.1.2), radh (Q84EX5). Source: Metabolomics for biotransformations: Intracellular redox cofactor analysis and enzyme kinetics offer insight into whole cell processes (PMID 19489025).
  - H+ + NADPH + Methyl acetoacetate => Methyl 3-hydroxybutanoate + NADP+; rate law Bisubstrate Michaelis-Menten with competititve substrate inhibition or competititve product inhibition; recombinant; pH 6, 30 °C; Ki(Methyl acetoacetate) 0.0743 ± 0.006726 M, concentration(Methyl acetoacetate) 0 to 1.5 M, Ki(NADP+) 2.8e-05 ± 8.7e-06 M, Vmax 3.7e-05 ± 1.619e-05 katal g^-1, Vmax 1.515e-05 ± 1.122e-06 katal g^-1, concentration(NADPH) 0 to 0.0002 M, Km(Methyl acetoacetate) 0.00026 ± 2.59e-05 M, concentration(unknown compound) 0.2 mg/ml, concentration(NADP+) 0 to 0.0002 M, Km(NADPH) 1.5e-06 ± 1.954e-07 M
  - NADP+ + Methyl 3-hydroxybutanoate => Methyl acetoacetate + H+ + NADPH; rate law Bisubstrate Michaelis-Menten with competititve substrate inhibition or competititve product inhibition; recombinant; pH 6, 30 °C; concentration(unknown compound) 2 mg/ml, Km(Methyl 3-hydroxybutanoate) 0.0488 ± 0.003936 M, Km(NADP+) 3.2e-05 ± 4.2e-07 M, Ki(Methyl acetoacetate) 2.25e-06 ± 6.31e-07 M, concentration(NADPH) 0 to 2e-05 M, Ki(NADPH) 7.9e-08 ± 5.595e-08 M, concentration(Methyl acetoacetate) 0 to 0.1 M, Ki(Methyl 3-hydroxybutanoate) 0.0255 ± 0.001529 M, concentration(NADP+) 0 to 0.002 M, Vmax 2.117e-11 ± 9.034e-12 katal g^-1, concentration(Methyl 3-hydroxybutanoate) 0 to 1.5 M, Vmax 0.2271 ± 0.0612